TPP regulon
Caulobacter segnis ATCC 21756, RegPrecise 3

Biological process: Thiamine biosynthesis
Effector: Thiamine pyrophosphate
Regulator family: RF00059
Regulog: TPP - Caulobacterales
Regulator type: RNA regulatory element
Size: 1 genes in 1 operons
Method: comparative genomics reconstruction; positions are relative to the first gene's start codon

Regulated operons:
Operon thiC
  Element: CTTGTTCACCGGGGG... at -178 (score 57)
  thiC (Cseg_1401): Thiamin biosynthesis protein ThiC
